Riboflavin biosynthesis in Klebsiella pneumoniae subsp. pneumoniae (strain ATCC 700721 / MGH 78578)

Class: Cofactor biosynthesis

Sub-pathway: 2-hydroxy-3-oxobutyl phosphate from D-ribulose 5-phosphate
Step 1 of 1: 3,4-dihydroxy-2-butanone 4-phosphate synthase, gene ribB (KPN78578_33890), UniProt A6TE29, EC 4.1.99.12
  D-ribulose 5-phosphate = (2S)-2-hydroxy-3-oxobutyl phosphate + formate + H(+) [RHEA:18457]
  Cofactors: Mg(2+), Mn(2+)
  Evidence for the pathway: by sequence model

Sub-pathway: 5-amino-6-(D-ribitylamino)uracil from GTP
Step 1 of 4: GTP cyclohydrolase-2, gene ribA (KPN78578_12450), UniProt A6T7Y5, EC 3.5.4.25
  GTP + 4 H2O = 2,5-diamino-6-hydroxy-4-(5-phosphoribosylamino)-pyrimidine + formate + 2 phosphate + 3 H(+) [RHEA:23704]
  Cofactors: Zn(2+)
  Evidence for the pathway: by sequence model

Sub-pathway: riboflavin from 2-hydroxy-3-oxobutyl phosphate and 5-amino-6-(D-ribitylamino)uracil
Step 1 of 2: 6,7-dimethyl-8-ribityllumazine synthase, gene ribH (KPN78578_03580), UniProt A6T5E8, EC 2.5.1.78
  (2S)-2-hydroxy-3-oxobutyl phosphate + 5-amino-6-(D-ribitylamino)uracil = 6,7-dimethyl-8-(1-D-ribityl)lumazine + phosphate + 2 H2O + H(+) [RHEA:26152]
  Function: Catalyzes the formation of 6,7-dimethyl-8-ribityllumazine by condensation of 5-amino-6-(D-ribitylamino)uracil with 3,4-dihydroxy-2-butanone 4-phosphate. This is the penultimate step in the biosynthesis of riboflavin.
  Evidence for the pathway: by sequence model
